SP7: pathway-derived functional interactions
Reactome functional interaction network. Organism: Homo sapiens.

SP7 is functionally linked, without direction, to [same complex, shared input] CBFB, RUNX2.